Model for the Regulation of PA Biosynthesis in the Seed Coat.(A) Scheme showing the cadastral organization of PA-accumulating cells in three regions and their subdivisions
Proanthocyanidin-Accumulating Cells in Arabidopsis Testa: Regulation of Differentiation and Role in Seed Development. Isabelle Debeaujon, et al. Plant Cell. 2003 Nov;15(11):2514-2531. PMC280558, F9

Model for the Regulation of PA Biosynthesis in the Seed Coat.(A) Scheme showing the cadastral organization of PA-accumulating cells in three regions and their subdivisions. Arrowheads indicate the limit between endothelial cells that underwent a periclinal division (div+) and those that did not (div−).(B) Genetic regulatory pathway. Arrows indicate positive regulations. Gene activities prevailing in both the endothelium and the chalaza/micropyle are shown with boldface letters and solid arrows, and endothelium-specific activities are indicated with lightface letters and dashed arrows. The star indicates that the activity is necessary in a few cells at the endothelium base.
